MNXR203595: reaction in the MetaNetX namespace

Reaction: 2 piceatannol (MNXM727679) = 2 trans-resveratrol (MNXM727883) + O2 (MNXM735438)
Mass and charge balanced.

The same reaction in each source database:
- Rhea 82547: 2 trans-resveratrol + O2 = 2 piceatannol
